EC 2.5.1.31: ditrans,polycis-undecaprenyl-diphosphate synthase [(2E,6E)-farnesyl-diphosphate specific] (BRENDA) (part 2 of 7)
Reaction: (2E,6E)-farnesyl diphosphate + 8 isopentenyl diphosphate = 8 diphosphate + ditrans,octacis-undecaprenyl diphosphate
IC50 in Escherichia coli: 0.0032 mM for N-[3-[3,4-di(prop-1-en-2-yl)phenoxy]phenyl][1,1'-biphenyl]-4-carboxamide (pH and temperature not specified in the publication, mutant enzyme Y246D) [Jukic 2016]; 0.0035 mM for N-(4-cyclohexylphenyl)-4-hydroxy-2-oxo-5-phenyl-2,5-dihydro-1H-pyrrole-3-carboxamide (pH and temperature not specified in the publication, mutant enzyme Y246D) [Jukic 2016]; 0.0048 mM for N1,N4-bis[4-(4,5-dihydro-1H-imidazol-2-yl)phenyl]-2-nitrobenzene-1,4-dicarboxamide (pH and temperature not specified in the publication, mutant enzyme Y246D) [Jukic 2016]; 0.0055 mM for [1-hydroxy-3-([1(1),2(1):2(3),3(1)-terphenyl]-1(3)-yl)propane-1,1-diyl]bis(phosphonic acid) (pH and temperature not specified in the publication, mutant enzyme Y246D) [Jukic 2016]; 0.0068 mM for [2-([1,1'-biphenyl]-3-yl)-1-hydroxyethane-1,1-diyl]bis(phosphonic acid) (pH and temperature not specified in the publication, mutant enzyme Y246D) [Jukic 2016]; 0.0078 mM for [[(9-ethyl-9H-carbazol-3-yl)amino](hydroxy)methylene]bis(phosphonic acid) (pH and temperature not specified in the publication, mutant enzyme Y246D) [Jukic 2016]; 0.0088 mM for 6-benzyl-4-hydroxy-3-[1-[4-(1H-imidazol-1-yl)anilino]ethenyl]-5,6-dihydropyridin-2(1H)-one (pH and temperature not specified in the publication, mutant enzyme Y246D) [Jukic 2016]; 0.01 mM for 3-([1,1'-biphenyl]-3-yl)-1-(2-hydroxy-2,2-diphosphonoethyl)pyridin-1-ium (pH and temperature not specified in the publication, mutant enzyme Y246D) [Jukic 2016]; 0.01 mM for [1-hydroxy-3-([1(1),2(1):2(4),3(1)-terphenyl]-1(3)-yl)propane-1,1-diyl]bis(phosphonic acid) (pH and temperature not specified in the publication, mutant enzyme Y246D) [Jukic 2016]; 0.012 mM for [3-[4-(dibenzo[b,d]furan-4-yl)phenyl]-1-hydroxypropane-1,1-diyl]bis(phosphonic acid) (pH and temperature not specified in the publication, mutant enzyme Y246D) [Jukic 2016]; 0.013 mM for 4-(dibenzo[b,d]furan-4-yl)-1-(2-hydroxy-2,2-diphosphonoethyl)pyridin-1-ium (pH and temperature not specified in the publication, mutant enzyme Y246D) [Jukic 2016]; 0.019 mM for 5-benzyl-N-[4-(hexyloxy)phenyl]-4-hydroxy-2-oxo-2,5-dihydro-1H-pyrrole-3-carboxamide (pH and temperature not specified in the publication, mutant enzyme Y246D) [Jukic 2016]; 0.021 mM for 4-([1,1'-biphenyl]-3-yl)-1-(2,2-diphosphonoethyl)pyridin-1-ium (pH and temperature not specified in the publication, mutant enzyme Y246D) [Jukic 2016]; 0.024 mM for N-(4-chlorophenyl)-4-hydroxy-2-oxo-5-phenyl-2,5-dihydro-1H-pyrrole-3-carboxamide (pH and temperature not specified in the publication, mutant enzyme Y246D) [Jukic 2016]
IC50 in Escherichia coli: 0.027 mM for 1-[[3-(hexyloxy)phenyl]methyl]-4-hydroxy-2-oxo-1,2-dihydropyridine-3-carboxylic acid (pH and temperature not specified in the publication, mutant enzyme Y246D) [Jukic 2016]; 0.028 mM for 4-([1,1'-biphenyl]-4-yl)-1-(2,2-diphosphonoethyl)pyridin-1-ium (pH and temperature not specified in the publication, mutant enzyme Y246D) [Jukic 2016]; 0.034 mM for 3-(dibenzo[b,d]furan-4-yl)-1-(2,2-diphosphonoethyl)pyridin-1-ium (pH and temperature not specified in the publication, mutant enzyme Y246D) [Jukic 2016]; 0.035 mM for 3-([1,1'-biphenyl]-4-yl)-1-(2,2-diphosphonoethyl)pyridin-1-ium (pH and temperature not specified in the publication, mutant enzyme Y246D) [Jukic 2016]; 0.048 mM for 1-(2-hydroxy-2,2-diphosphonoethyl)-3-phenylpyridin-1-ium (pH and temperature not specified in the publication, mutant enzyme Y246D) [Jukic 2016]; 0.058 mM for N-(4-cyclohexylphenyl)-4-hydroxy-2-oxo-2,5-dihydro-1H-pyrrole-3-carboxamide (pH and temperature not specified in the publication, mutant enzyme Y246D) [Jukic 2016]; 0.068 mM for 3-([1,1'-biphenyl]-3-yl)-1-(2,2-diphosphonoethyl)pyridin-1-ium (pH and temperature not specified in the publication, mutant enzyme Y246D) [Jukic 2016]; 0.069 mM for [4-([1,1'-biphenyl]-4-yl)butane-1,1-diyl]bis(phosphonic acid) (pH and temperature not specified in the publication, mutant enzyme Y246D) [Jukic 2016]; 0.087 mM for [3-(3,4-dichlorophenyl)-4,5-dihydro-1,2-oxazole-5,5-diyl]bis(phosphonic acid) (pH and temperature not specified in the publication, mutant enzyme Y246D) [Jukic 2016]; 0.089 mM for 3-[(2E)-3,7-dimethylocta-2,6-dien-1-yl]-1-(2,2-diphosphonoethyl)pyridin-1-ium (pH and temperature not specified in the publication, mutant enzyme Y246D) [Jukic 2016]; 0.12 mM for 3-([1,1'-biphenyl]-2-yl)-1-(2,2-diphosphonoethyl)pyridin-1-ium (pH and temperature not specified in the publication, mutant enzyme Y246D) [Jukic 2016]; 0.15 mM for 2-[[3-(3,4-dimethylphenoxy)phenyl]carbamoyl]benzoic acid (pH and temperature not specified in the publication, mutant enzyme Y246D) [Jukic 2016]; 0.2 mM for (1-hydroxy-2-phenylethane-1,1-diyl)bis(phosphonic acid) (pH and temperature not specified in the publication, mutant enzyme Y246D) [Jukic 2016]; 0.49 mM for 3-fluoro-1-(2-hydroxy-2,2-diphosphonoethyl)pyridin-1-ium (pH and temperature not specified in the publication, mutant enzyme Y246D) [Jukic 2016]; 0.66 mM for [1-hydroxy-2-(pyridin-3-yl)ethane-1,1-diyl]bis(phosphonic acid) (pH and temperature not specified in the publication, mutant enzyme Y246D) [Jukic 2016]
KM in Escherichia coli: 0.0007 mM for farnesyl diphosphate (pH 7.5, 30°C) [Fujisaki 1986]; 0.029 mM for isopentenyl diphosphate (pH 7.5, 30°C) [Fujisaki 1986]; 0.0004 mM for (2E,6E)-farnesyl diphosphate (pH 7.5, 25°C) [Pan 2000a, Teng 2011]; 0.0004 mM for (2E,6E)-farnesyl diphosphate (wild-type enzyme, pH 7.5, 25°C) [Pan 2000a]; 0.0004 mM for farnesyl diphosphate (wild-type enzyme, pH 7.5, 25°C) [Pan 2000a, Ko 2001, Chen 2002a, Pan 2000b]; 0.0041 mM for isopentenyl diphosphate (pH 7.5, 25°C) [Pan 2000a, Ko 2001, Pan 2000b]; 0.0004 mM for farnesyl diphosphate (mutant enzyme E73A, N74A and E81A, pH 7.5, 25°C) [Ko 2001]; 0.0004 mM for (2E,6E)-farnesyl diphosphate (pH 7.5, 25°C, wild type) [Ko 2001, Chang 2003a, Chang 2003b]; 0.0004 mM for (2E,6E)-farnesyl diphosphate (pH 7.5, 25°C, E73A mutant) [Ko 2001]; 0.0004 mM for (2E,6E)-farnesyl diphosphate (pH 7.5, 25°C, E81A mutant) [Ko 2001]; 0.0004 mM for (2E,6E)-farnesyl diphosphate (pH 7.5, 25°C, N74A mutant) [Ko 2001]; 0.001 mM for farnesyl diphosphate (mutant enzyme S71A, pH 7.5, 25°C) [Ko 2001]; 0.001 mM for (2E,6E)-farnesyl diphosphate (pH 7.5, 25°C, S71A mutant) [Ko 2001]; 0.0016 mM for farnesyl diphosphate (mutant enzyme R77A, pH 7.5, 25°C) [Ko 2001]; 0.0016 mM for (2E,6E)-farnesyl diphosphate (pH 7.5, 25°C, R77A mutant) [Ko 2001]; 0.0032 mM for farnesyl diphosphate (mutant enzyme W75A, pH 7.5, 25°C) [Ko 2001]; 0.0032 mM for (2E,6E)-farnesyl diphosphate (pH 7.5, 25°C, W75A mutant) [Ko 2001]; 0.0041 mM for isopentenyl diphosphate (pH 7.5, 25°C, wild type) [Ko 2001, Pan 2000b, Chang 2003a, Chang 2003b]; 0.008 mM for isopentenyl diphosphate (mutant enzyme N74A, pH 7.5, 25°C) [Ko 2001]; 0.008 mM for isopentenyl diphosphate (pH 7.5, 25°C, N74A mutant) [Ko 2001]; 0.0157 mM for isopentenyl diphosphate (mutant enzyme R77A, pH 7.5, 25°C) [Ko 2001, Pan 2000b]; 0.0157 mM for isopentenyl diphosphate (pH 7.5, 25°C, R77A mutant) [Ko 2001]; 0.0162 mM for isopentenyl diphosphate (mutant enzyme E73A, pH 7.5, 25°C) [Ko 2001]; 0.0162 mM for isopentenyl diphosphate (pH 7.5, 25°C, E73A mutant) [Ko 2001]; 0.046 mM for isopentenyl diphosphate (mutant enzyme W75A, pH 7.5, 25°C) [Ko 2001]; 0.046 mM for isopentenyl diphosphate (pH 7.5, 25°C, W75A mutant) [Ko 2001]; 0.088 mM for isopentenyl diphosphate (mutant enzyme E81A, pH 7.5, 25°C) [Ko 2001]; 0.088 mM for isopentenyl diphosphate (pH 7.5, 25°C, E81A mutant) [Ko 2001]; 0.133 mM for isopentenyl diphosphate (mutant enzyme S71A, pH 7.5, 25°C) [Ko 2001]; 0.133 mM for isopentenyl diphosphate (pH 7.5, 25°C, S71A mutant) [Ko 2001]
KM in Escherichia coli: 0.0004 mM for farnesyl diphosphate (mutant enzyme W91F, pH 7.5, 25°C) [Chen 2002a]; 0.0004 mM for (2E,6E)-farnesyl diphosphate (mutant enzyme W91F, pH 7.5, 25°C, wild-type enzyme, pH 7.5, 25°C) [Chen 2002a]; 0.0005 mM for (2E,6E)-farnesyl diphosphate (mutant enzyme W221F, pH 7.5, 25°C) [Chen 2002a]; 0.0005 mM for farnesyl diphosphate (mutant enzyme W221F, pH 7.5, 25°C) [Chen 2002a]; 0.0007 mM for (2E,6E)-farnesyl diphosphate (mutant enzyme W149F, pH 7.5, 25°C) [Chen 2002a]; 0.0007 mM for farnesyl diphosphate (mutant enzyme W149F, pH 7.5, 25°C) [Chen 2002a]; 0.0018 mM for (2E,6E)-farnesyl diphosphate (mutant enzyme W75F, pH 7.5, 25°C) [Chen 2002a]; 0.0018 mM for farnesyl diphosphate (mutant enzyme W75F, pH 7.5, 25°C) [Chen 2002a]; 0.002 mM for (2E,6E)-farnesyl diphosphate (mutant enzyme W31F, pH 7.5, 25°C) [Chen 2002a]; 0.002 mM for farnesyl diphosphate (mutant enzyme W31F, pH 7.5, 25°C) [Chen 2002a]; 0.0034 mM for (2E,6E)-farnesyl diphosphate (mutant enzyme W207F, pH 7.5, 25°C) [Chen 2002a]; 0.0034 mM for farnesyl diphosphate (mutant enzyme W207F, pH 7.5, 25°C) [Chen 2002a]; 0.0041 mM for isopentenyl diphosphate (wild-type enzyme, pH 7.5, 25°C) [Chen 2002a]; 0.0059 mM for isopentenyl diphosphate (mutant enzyme W31F, pH 7.5, 25°C) [Chen 2002a]; 0.0072 mM for isopentenyl diphosphate (mutant enzyme W91F, pH 7.5, 25°C) [Chen 2002a]; 0.014 mM for isopentenyl diphosphate (mutant enzyme W221F, pH 7.5, 25°C) [Chen 2002a]; 0.02 mM for isopentenyl diphosphate (mutant enzyme W149F, pH 7.5, 25°C) [Chen 2002a]; 0.023 mM for isopentenyl diphosphate (mutant enzyme W207F, pH 7.5, 25°C) [Chen 2002a]; 0.026 mM for isopentenyl diphosphate (mutant enzyme W75F, pH 7.5, 25°C) [Chen 2002a]; 0.0004 mM for farnesyl diphosphate (mutant enzymes E73A, D150A and D218A, pH 7.5, 25°C) [Pan 2000b]; 0.0004 mM for (2E,6E)-farnesyl diphosphate (mutant enzymes E73A, D150A and D218A, pH 7.5, 25°C; wild-type enzyme, pH 7.5, 25°C) [Pan 2000b]; 0.0005 mM for (2E,6E)-farnesyl diphosphate (mutant enzyme D26A, pH 7.5, 25°C) [Pan 2000b]; 0.0005 mM for farnesyl diphosphate (mutant enzyme D26A, pH 7.5, 25°C) [Pan 2000b]; 0.0007 mM for (2E,6E)-farnesyl diphosphate (mutant enzyme E213A, pH 7.5, 25°C) [Pan 2000b]; 0.0007 mM for farnesyl diphosphate (mutant enzyme E213A, pH 7.5, 25°C) [Pan 2000b]; 0.0044 mM for isopentenyl diphosphate (mutant enzyme D218A, pH 7.5, 25°C) [Pan 2000b]; 0.0141 mM for isopentenyl diphosphate (mutant enzyme D26A, pH 7.5, 25°C) [Pan 2000b]; 0.0162 mM for isopentenyl diphosphate [Pan 2000b]
KM in Escherichia coli: 0.0162 mM for isopentenyl diphosphate (pH 7.5, 25°C, wild type) [Pan 2000b]; 0.27 mM for isopentenyl diphosphate (mutant enzyme D150A, pH 7.5, 25°C) [Pan 2000b]; 0.28 mM for isopentenyl diphosphate (mutant enzyme D213A, pH 7.5, 25°C) [Pan 2000b]; steady-state kinetics, single turnover measurements with substrate geranylgeranyl diphosphate [Chen 2005]; 0.0003 mM for geranylgeranyl diphosphate (pH 7.5, 25°C, wild-type enzyme) [Chen 2005]; 0.0003 mM for geranylgeranyl diphosphate (wild type, 25°C, pH 7.5) [Chen 2005]; 0.0004 mM for farnesyl diphosphate (pH 7.5, 25°C, wild-type enzyme) [Chen 2005, Guo 2005]; 0.0004 mM for (2E,6E)-farnesyl diphosphate (wild type, 25°C, pH 7.5) [Chen 2005]; 0.0007 mM for geranylgeranyl diphosphate (pH 7.5, 25°C, mutant L88A) [Chen 2005]; 0.0007 mM for geranylgeranyl diphosphate (L88A mutant, 25°C, pH 7.5) [Chen 2005]; 0.001 mM for geranylgeranyl diphosphate (pH 7.5, 25°C, mutant F89A) [Chen 2005]; 0.001 mM for geranylgeranyl diphosphate (F89A mutant, 25°C, pH 7.5) [Chen 2005]; 0.0012 mM for geranylgeranyl diphosphate (pH 7.5, 25°C, mutant L85A) [Chen 2005]; 0.0012 mM for geranylgeranyl diphosphate (L85A mutant, 25°C, pH 7.5) [Chen 2005]; 0.0016 mM for farnesyl diphosphate (pH 7.5, 25°C, mutant L85A) [Chen 2005]; 0.0016 mM for (2E,6E)-farnesyl diphosphate (L85A mutant, 25°C, pH 7.5) [Chen 2005]; 0.0021 mM for farnesyl diphosphate (pH 7.5, 25°C, mutant L88A) [Chen 2005]; 0.0021 mM for (2E,6E)-farnesyl diphosphate (L88A mutant, 25°C, pH 7.5) [Chen 2005]; 0.0026 mM for farnesyl diphosphate (pH 7.5, 25°C, mutant F89A) [Chen 2005]; 0.0026 mM for (2E,6E)-farnesyl diphosphate (F89A mutant, 25°C, pH 7.5) [Chen 2005]; 0.0041 mM for isopentenyl diphosphate (pH 7.5, 25°C, wild-type enzyme, with farnesyl diphosphate) [Chen 2005]; 0.0041 mM for isopentenyl diphosphate (wild type, with (2E,6E)-farnesyl diphosphate, 25°C, pH 7.5) [Chen 2005]; 0.013 mM for isopentenyl diphosphate (pH 7.5, 25°C, wild-type enzyme, with geranylgeranyl diphosphate) [Chen 2005]; 0.013 mM for isopentenyl diphosphate (wild type, with geranylgeranyl diphosphate, 25°C, pH 7.5) [Chen 2005]; 0.018 mM for isopentenyl diphosphate (pH 7.5, 25°C, mutant F89A, with geranylgeranyl diphosphate) [Chen 2005]; 0.018 mM for isopentenyl diphosphate (F89A mutant, with geranylgeranyl diphosphate, 25°C, pH 7.5) [Chen 2005]; 0.036 mM for geranyl diphosphate (25°C, pH 7.5) [Chen 2005]; 0.042 mM for isopentenyl diphosphate (pH 7.5, 25°C, mutant L88A, with geranylgeranyl diphosphate) [Chen 2005]
KM in Escherichia coli: 0.042 mM for isopentenyl diphosphate (L88A mutant, with geranylgeranyl diphosphate, 25°C, pH 7.5) [Chen 2005]; 0.06 mM for isopentenyl diphosphate (pH 7.5, 25°C, mutant L85A, with geranylgeranyl diphosphate) [Chen 2005]; 0.06 mM for isopentenyl diphosphate (L85A mutant, with geranylgeranyl diphosphate, 25°C, pH 7.5) [Chen 2005]; 0.084 mM for isopentenyl diphosphate (pH 7.5, 25°C, mutant F89A, with farnesyl diphosphate) [Chen 2005]; 0.084 mM for isopentenyl diphosphate (F89A mutant, with (2E,6E)-farnesyl diphosphate, 25°C, pH 7.5) [Chen 2005]; 0.173 mM for isopentenyl diphosphate (pH 7.5, 25°C, mutant L88A, with farnesyl diphosphate) [Chen 2005]; 0.173 mM for isopentenyl diphosphate (L88A mutant, with (2E,6E)-farnesyl diphosphate, 25°C, pH 7.5) [Chen 2005]; 0.617 mM for isopentenyl diphosphate (pH 7.5, 25°C, mutant L85A, with farnesyl diphosphate) [Chen 2005]; 0.617 mM for isopentenyl diphosphate (L85A mutant, with (2E,6E)-farnesyl diphosphate, 25°C, pH 7.5) [Chen 2005]; steady-state kinetics [Chang 2003a]; 0.00028 mM for (2E,6E)-farnesyl diphosphate (pH 7.5, 25°C, H199A mutant) [Chang 2003a]; 0.0003 mM for farnesyl diphosphate (pH 7.5, 25°C, recombinant mutant H199A) [Chang 2003a]; 0.0004 mM for farnesyl diphosphate (pH 7.5, 25°C, recombinant wild-type enzyme) [Chang 2003a]; 0.0005 mM for farnesyl diphosphate (pH 7.5, 25°C, recombinant mutant D26A) [Chang 2003a]; 0.0005 mM for (2E,6E)-farnesyl diphosphate (pH 7.5, 25°C, D26A mutant) [Chang 2003a]; 0.00066 mM for farnesyl diphosphate (pH 7.5, 25°C, recombinant mutant H199A/E213A) [Chang 2003a]; 0.00066 mM for (2E,6E)-farnesyl diphosphate (pH 7.5, 25°C, H199A/E213A mutant) [Chang 2003a]; 0.0007 mM for farnesyl diphosphate (pH 7.5, 25°C, recombinant mutant E213A) [Chang 2003a]; 0.0007 mM for (2E,6E)-farnesyl diphosphate (pH 7.5, 25°C, E213A mutant) [Chang 2003a]; 0.003 mM for farnesyl diphosphate (pH 7.5, 25°C, recombinant mutant H43A) [Chang 2003a]; 0.003 mM for (2E,6E)-farnesyl diphosphate (pH 7.5, 25°C, H43A mutant) [Chang 2003a]; 0.004 mM for isopentenyl diphosphate (pH 7.5, 25°C, recombinant wild-type enzyme) [Chang 2003a]; 0.014 mM for isopentenyl diphosphate (pH 7.5, 25°C, recombinant mutant D26A) [Chang 2003a]; 0.0141 mM for isopentenyl diphosphate (pH 7.5, 25°C, D26A mutant) [Chang 2003a]; 0.016 mM for isopentenyl diphosphate (pH 7.5, 25°C, recombinant mutant H199A) [Chang 2003a]; 0.016 mM for isopentenyl diphosphate (pH 7.5, 25°C, H199A mutant) [Chang 2003a]; 0.063 mM for isopentenyl diphosphate (pH 7.5, 25°C, recombinant mutant H43A) [Chang 2003a]
KM in Escherichia coli: 0.063 mM for isopentenyl diphosphate (pH 7.5, 25°C, H43A mutant) [Chang 2003a]; 0.279 mM for isopentenyl diphosphate (pH 7.5, 25°C, recombinant mutant H199A/E213A) [Chang 2003a]; 0.279 mM for isopentenyl diphosphate (pH 7.5, 25°C, H199A/E213A mutant) [Chang 2003a]; 0.28 mM for isopentenyl diphosphate (pH 7.5, 25°C, recombinant mutant E213A) [Chang 2003a]; 0.28 mM for isopentenyl diphosphate (pH 7.5, 25°C, E213A mutant) [Chang 2003a]; 0.00037 mM for (2E,6E)-farnesyl diphosphate (pH 7.5, 25°C, wild type with 1 mM MgCl2) [Guo 2005]; 0.00041 mM for isopentenyl diphosphate (pH 7.5, 25°C, wild-type enzyme) [Guo 2005]; 0.00044 mM for (2E,6E)-farnesyl diphosphate (pH 7.5, 25°C, wild type with 3 mM MgCl2) [Guo 2005]; 0.00046 mM for farnesyl diphosphate (pH 7.5, 25°C, mutant D26K) [Guo 2005]; 0.00046 mM for (2E,6E)-farnesyl diphosphate (pH 7.5, 25°C, D26K mutant with 0.5 mM MgCl2) [Guo 2005]; 0.0005 mM for farnesyl diphosphate (pH 7.5, 25°C, mutant D26A) [Guo 2005]; 0.00055 mM for farnesyl diphosphate (pH 7.5, 25°C, mutant D26R) [Guo 2005]; 0.00055 mM for (2E,6E)-farnesyl diphosphate (pH 7.5, 25°C, D26R mutant with 0.5 mM MgCl2) [Guo 2005]; 0.00067 mM for farnesyl diphosphate (pH 7.5, 25°C, mutant D26E) [Guo 2005]; 0.00067 mM for (2E,6E)-farnesyl diphosphate (pH 7.5, 25°C, D26E mutant with 0.5 mM MgCl2) [Guo 2005]; 0.0009 mM for isopentenyl diphosphate (pH 7.5, 25°C, mutant D26K) [Guo 2005]; 0.0014 mM for isopentenyl diphosphate (pH 7.5, 25°C, mutant D26A) [Guo 2005]; 0.0015 mM for (2E,6E)-farnesyl diphosphate (pH 7.5, 25°C, wild type with 0.05 mM MgCl2) [Guo 2005]; 0.00157 mM for (2E,6E)-farnesyl diphosphate (pH 7.5, 25°C, wild type with 50 mM MgCl2) [Guo 2005]; 0.0021 mM for isopentenyl diphosphate (pH 7.5, 25°C, mutant D26E) [Guo 2005]; 0.0022 mM for isopentenyl diphosphate (pH 7.5, 25°C, mutant D26R) [Guo 2005]; 0.0092 mM for isopentenyl diphosphate (pH 7.5, 25°C, D26K mutant with 0.5 mM MgCl2) [Guo 2005]; 0.0097 mM for isopentenyl diphosphate (pH 7.5, 25°C, wild type with 1 mM MgCl2) [Guo 2005]; 0.0115 mM for isopentenyl diphosphate (pH 7.5, 25°C, wild type with 0.05 mM MgCl2) [Guo 2005]; 0.0175 mM for isopentenyl diphosphate (pH 7.5, 25°C, wild type with 3 mM MgCl2) [Guo 2005]; 0.0208 mM for isopentenyl diphosphate (pH 7.5, 25°C, D26E mutant with 0.5 mM MgCl2) [Guo 2005]; 0.0223 mM for isopentenyl diphosphate (pH 7.5, 25°C, D26R mutant with 0.5 mM MgCl2) [Guo 2005]; 0.291 mM for isopentenyl diphosphate (pH 7.5, 25°C, wild type with 50 mM MgCl2) [Guo 2005]
KM in Escherichia coli: 0.00017 mM for (2E,6E)-farnesyl diphosphate (pH 7.5, 25°C, S83(Ala)5 mutant) [Chang 2003b]; 0.0004 mM for (2E,6E)-farnesyl diphosphate (pH 7.5, 25°C, S83(Ala)1 mutant) [Chang 2003b]; 0.0005 mM for (2E,6E)-farnesyl diphosphate (pH 7.5, 25°C, DELTAS72 mutant) [Chang 2003b]; 0.001 mM for (2E,6E)-farnesyl diphosphate (pH 7.5, 25°C, DELTAS83 mutant) [Chang 2003b]; 0.0018 mM for (2E,6E)-farnesyl diphosphate (pH 7.5, 25°C, DELTAV82S83 mutant) [Chang 2003b]; 0.0078 mM for isopentenyl diphosphate (pH 7.5, 25°C, S83(Ala)5 mutant) [Chang 2003b]; 0.0117 mM for isopentenyl diphosphate (pH 7.5, 25°C, DELTAS72 mutant) [Chang 2003b]; 0.034 mM for isopentenyl diphosphate (pH 7.5, 25°C, S83(Ala)1 mutant) [Chang 2003b]; 0.00069 mM for 7-(2,6-dimethyl-8-diphospho-2,6-octadienyloxy)-8-methyl-4-trifluoromethyl-chromen-2-one geranyl diphosphate (alternative substrate, pH 7.5, 25°C) [Chen 2002b]; fluorescence-based UPPS kinetic measurements, kinetics of the single-turnover reaction of (2E,6E)-8-O-(N-methyl-2-aminobenzoyl)-3,7-dimethyl-2,6-octandien-1-diphosphate chain elongation catalyzed by UPPS, overview [Teng 2011]; 0.0011-0.0015 mM for (2E,6E)-8-(N-methyl-2-aminobenzoyloxy)-3,7-dimethyl-2,6-octandien-1-diphosphate (pH 7.5, 25°C) [Teng 2011]; pre-steady-state UPPS kinetics, single-turnover, kinetic analysis, overview [Teng 2012]
kcat in Escherichia coli: 0.013 s-1 for (2E,6E)-farnesyl diphosphate (pH 7.5, 25°C, without 0.1% Triton) [Pan 2000a]; 2.5 s-1 for (2E,6E)-farnesyl diphosphate (pH 7.5, 25°C, in the presence of 0.1% Triton) [Pan 2000a]; 0.00014 s-1 for (2E,6E)-farnesyl diphosphate (pH 7.5, 25°C, R77A mutant) [Ko 2001]; 0.022 s-1 for (2E,6E)-farnesyl diphosphate (pH 7.5, 25°C, N74A mutant) [Ko 2001]; 0.11 s-1 for (2E,6E)-farnesyl diphosphate (pH 7.5, 25°C, S71A mutant) [Ko 2001]; 0.3 s-1 for (2E,6E)-farnesyl diphosphate (pH 7.5, 25°C, E73A mutant) [Ko 2001]; 0.4 s-1 for (2E,6E)-farnesyl diphosphate (pH 7.5, 25°C, E81A mutant) [Ko 2001]; 1.1 s-1 for (2E,6E)-farnesyl diphosphate (pH 7.5, 25°C, W75A mutant) [Ko 2001]; 2.5 s-1 for (2E,6E)-farnesyl diphosphate (pH 7.5, 25°C, wild type) [Ko 2001, Chang 2003b]; 0.00000031 s-1 for (2E,6E)-farnesyl thiodiphosphate (much smaller than using (2E,6E)-farnesyl diphosphate, pH 7.5, 25°C) [Chen 2002a]; 1.1 s-1 for (2E,6E)-farnesyl diphosphate (mutant enzyme W31F, pH 7.5, 25°C) [Chen 2002a]; 1.1 s-1 for (2E,6E)-farnesyl diphosphate (mutant enzyme W75F, pH 7.5, 25°C) [Chen 2002a]; 1.5 s-1 for (2E,6E)-farnesyl diphosphate (mutant enzyme W207F, pH 7.5, 25°C) [Chen 2002a]; 1.7 s-1 for (2E,6E)-farnesyl diphosphate (mutant enzyme W149F, pH 7.5, 25°C) [Chen 2002a]; 2.5 s-1 for (2E,6E)-farnesyl diphosphate (wild-type enzyme, pH 7.5, 25°C) [Chen 2002a]; 2.5 s-1 for (2E,6E)-farnesyl diphosphate (mutant enzyme W91F, pH 7.5, 25°C) [Chen 2002a]; 3.5 s-1 for (2E,6E)-farnesyl diphosphate (mutant enzyme W221F, pH 7.5, 25°C) [Chen 2002a]; 0.0033 s-1 for (2E,6E)-farnesyl diphosphate (mutant enzyme D26A, pH 7.5, 25°C) [Pan 2000b]; 0.026 s-1 for (2E,6E)-farnesyl diphosphate (mutant enzyme E213A, pH 7.5, 25°C) [Pan 2000b]; 0.22 s-1 for (2E,6E)-farnesyl diphosphate (mutant enzyme D218A, pH 7.5, 25°C) [Pan 2000b]; 0.3 s-1 for (2E,6E)-farnesyl diphosphate (mutant enzymes E73A, pH 7.5, 25°C) [Pan 2000b]; 1.1 s-1 for (2E,6E)-farnesyl diphosphate (mutant enzyme D150A, pH 7.5, 25°C) [Pan 2000b]; 2.5 s-1 for (2E,6E)-farnesyl diphosphate (wild type, pH 7.5, 25°C) [Pan 2000b]; 0.095 s-1 for farnesyl diphosphate (pH 7.5, 25°C, mutant L85A) [Chen 2005]; 0.095 s-1 for (2E,6E)-farnesyl diphosphate (L85A mutant, 25°C, pH 7.5) [Chen 2005]; 0.18 s-1 for geranylgeranyl diphosphate (pH 7.5, 25°C, mutant L85A) [Chen 2005]; 0.18 s-1 for geranylgeranyl diphosphate (L85A mutant, 25°C, pH 7.5) [Chen 2005]; 0.23 s-1 for farnesyl diphosphate (pH 7.5, 25°C, mutant L88A) [Chen 2005]; 0.23 s-1 for (2E,6E)-farnesyl diphosphate (L88A mutant, 25°C, pH 7.5) [Chen 2005]
kcat in Escherichia coli: 0.32 s-1 for geranylgeranyl diphosphate (pH 7.5, 25°C, mutant L88A) [Chen 2005]; 0.32 s-1 for geranylgeranyl diphosphate (L88A mutant, 25°C, pH 7.5) [Chen 2005]; 0.61 s-1 for farnesyl diphosphate (pH 7.5, 25°C, mutant F89A) [Chen 2005]; 0.61 s-1 for (2E,6E)-farnesyl diphosphate (F89A mutant, 25°C, pH 7.5) [Chen 2005]; 0.7 s-1 for geranylgeranyl diphosphate (pH 7.5, 25°C, mutant F89A) [Chen 2005]; 0.7 s-1 for geranylgeranyl diphosphate (F89A mutant, 25°C, pH 7.5) [Chen 2005]; 1.7 s-1 for geranyl diphosphate (25°C, pH 7.5) [Chen 2005]; 2.1 s-1 for geranylgeranyl diphosphate (pH 7.5, 25°C, wild-type enzyme) [Chen 2005]; 2.1 s-1 for geranylgeranyl diphosphate (wild type, 25°C, pH 7.5) [Chen 2005]; 2.5 s-1 for farnesyl diphosphate (pH 7.5, 25°C, wild-type enzyme) [Chen 2005, Guo 2005]; 2.5 s-1 for (2E,6E)-farnesyl diphosphate (wild type, 25°C, pH 7.5) [Chen 2005]; 0.0025 s-1 for (2E,6E)-farnesyl diphosphate (pH 7.5, 25°C, recombinant mutant H199A/E213A) [Chang 2003a]; 0.0025 s-1 for isopentenyl diphosphate (pH 7.5, 25°C, recombinant mutant H199A/E213A) [Chang 2003a]; 0.0025 s-1 for farnesyl diphosphate (pH 7.5, 25°C, recombinant mutant H199A/E213A) [Chang 2003a]; 0.0026 s-1 for (2E,6E)-farnesyl diphosphate (pH 7.5, 25°C, recombinant mutant H43A and mutant E213A) [Chang 2003a]; 0.0026 s-1 for isopentenyl diphosphate (pH 7.5, 25°C, recombinant mutant H43A and mutant E213A) [Chang 2003a]; 0.0026 s-1 for farnesyl diphosphate (pH 7.5, 25°C, recombinant mutant H43A and mutant E213A) [Chang 2003a]; 0.0033 s-1 for (2E,6E)-farnesyl diphosphate (pH 7.5, 25°C, recombinant mutant D26A) [Chang 2003a]; 0.0033 s-1 for isopentenyl diphosphate (pH 7.5, 25°C, recombinant mutant D26A) [Chang 2003a]; 0.0033 s-1 for farnesyl diphosphate (pH 7.5, 25°C, recombinant mutant D26A) [Chang 2003a]; 2.2 s-1 for (2E,6E)-farnesyl diphosphate (pH 7.5, 25°C, recombinant mutant H199A) [Chang 2003a]; 2.2 s-1 for isopentenyl diphosphate (pH 7.5, 25°C, recombinant mutant H199A) [Chang 2003a]; 2.2 s-1 for farnesyl diphosphate (pH 7.5, 25°C, recombinant mutant H199A) [Chang 2003a]; 2.5 s-1 for (2E,6E)-farnesyl diphosphate (pH 7.5, 25°C, recombinant wild-type enzyme) [Chang 2003a]; 2.5 s-1 for isopentenyl diphosphate (pH 7.5, 25°C, recombinant wild-type enzyme) [Chang 2003a]; 2.5 s-1 for farnesyl diphosphate (pH 7.5, 25°C, recombinant wild-type enzyme) [Chang 2003a]; 0.00006 s-1 for farnesyl diphosphate (pH 7.5, 25°C, mutant D26R) [Guo 2005]; 0.0000633 s-1 for (2E,6E)-farnesyl diphosphate (pH 7.5, 25°C, D26R mutant with 0.5 mM MgCl2) [Guo 2005]
kcat in Escherichia coli: 0.0000766 s-1 for (2E,6E)-farnesyl diphosphate (pH 7.5, 25°C, D26K mutant with 0.5 mM MgCl2) [Guo 2005]; 0.00008 s-1 for farnesyl diphosphate (pH 7.5, 25°C, mutant D26K) [Guo 2005]; 0.000366 s-1 for (2E,6E)-farnesyl diphosphate (pH 7.5, 25°C, D26E mutant with 0.5 mM MgCl2) [Guo 2005]; 0.0004 s-1 for farnesyl diphosphate (pH 7.5, 25°C, mutant D26E) [Guo 2005]; 0.0033 s-1 for farnesyl diphosphate (pH 7.5, 25°C, mutant D26A) [Guo 2005]; 1.23 s-1 for (2E,6E)-farnesyl diphosphate (pH 7.5, 25°C, wild type with 0.05 mM MgCl2) [Guo 2005]; 1.92 s-1 for (2E,6E)-farnesyl diphosphate (pH 7.5, 25°C, wild type with 3 mM MgCl2) [Guo 2005]; 1.98 s-1 for (2E,6E)-farnesyl diphosphate (pH 7.5, 25°C, wild type with 1 mM MgCl2) [Guo 2005]; 0.00013 s-1 for (2E,6E)-farnesyl diphosphate (pH 7.5, 25°C, S83(Ala)5 mutant) [Chang 2003b]; 0.00022 s-1 for (2E,6E)-farnesyl diphosphate (pH 7.5, 25°C, DELTAV82S83 mutant) [Chang 2003b]; 0.00028 s-1 for (2E,6E)-farnesyl diphosphate (pH 7.5, 25°C, DELTAS72 mutant) [Chang 2003b]; 0.00076 s-1 for (2E,6E)-farnesyl diphosphate (pH 7.5, 25°C, DELTAS83 mutant) [Chang 2003b]; 0.0009 s-1 for (2E,6E)-farnesyl diphosphate (pH 7.5, 25°C, S83(Ala)1 mutant) [Chang 2003b]; 0.02 s-1 for 7-(2,6-dimethyl-8-diphospho-2,6-octadienyloxy)-8-methyl-4-trifluoromethyl-chromen-2-one geranyl diphosphate (alternative substrate, pH 7.5, 25°C) [Chen 2002b]; 2.5 s-1 for (2E,6E)-farnesyl diphosphate (pH 7.5, 25°C) [Teng 2011]; 11.2 s-1 for (2E,6E)-8-(N-methyl-2-aminobenzoyloxy)-3,7-dimethyl-2,6-octandien-1-diphosphate (pH 7.5, 25°C) [Teng 2011]
kcat/KM in Escherichia coli: 0.0875 mM-1 s-1 for (2E,6E)-farnesyl diphosphate (pH 7.5, 25°C, R77A mutant) [Ko 2001]; 55 mM-1 s-1 for (2E,6E)-farnesyl diphosphate (pH 7.5, 25°C, N74A mutant) [Ko 2001]; 110 mM-1 s-1 for (2E,6E)-farnesyl diphosphate (pH 7.5, 25°C, S71A mutant) [Ko 2001]; 344 mM-1 s-1 for (2E,6E)-farnesyl diphosphate (pH 7.5, 25°C, W75A mutant) [Ko 2001]; 750 mM-1 s-1 for (2E,6E)-farnesyl diphosphate (pH 7.5, 25°C, E73A mutant) [Ko 2001]; 1000 mM-1 s-1 for (2E,6E)-farnesyl diphosphate (pH 7.5, 25°C, E81A mutant) [Ko 2001]; 6250 mM-1 s-1 for (2E,6E)-farnesyl diphosphate (pH 7.5, 25°C, wild type) [Ko 2001]; 347 mM-1 s-1 for (2E,6E)-farnesyl diphosphate (mutant enzyme W91F, pH 7.5, 25°C) [Chen 2002a]; 441 mM-1 s-1 for (2E,6E)-farnesyl diphosphate (mutant enzyme W207F, pH 7.5, 25°C) [Chen 2002a]; 550 mM-1 s-1 for (2E,6E)-farnesyl diphosphate (mutant enzyme W31F, pH 7.5, 25°C) [Chen 2002a]; 611 mM-1 s-1 for (2E,6E)-farnesyl diphosphate (mutant enzyme W75F, pH 7.5, 25°C) [Chen 2002a]; 2428 mM-1 s-1 for (2E,6E)-farnesyl diphosphate (mutant enzyme W149F, pH 7.5, 25°C) [Chen 2002a]; 6250 mM-1 s-1 for (2E,6E)-farnesyl diphosphate (wild-type enzyme, pH 7.5, 25°C) [Chen 2002a]; 7000 mM-1 s-1 for (2E,6E)-farnesyl diphosphate (mutant enzyme W221F, pH 7.5, 25°C) [Chen 2002a]; 0.866 mM-1 s-1 for (2E,6E)-farnesyl diphosphate (pH 7.5, 25°C, recombinant mutant H43A) [Chang 2003a]; 3.79 mM-1 s-1 for (2E,6E)-farnesyl diphosphate (pH 7.5, 25°C, recombinant mutant H199A/E213A) [Chang 2003a]; 6.25 mM-1 s-1 for (2E,6E)-farnesyl diphosphate (pH 7.5, 25°C, recombinant wild-type enzyme) [Chang 2003a]; 6.6 mM-1 s-1 for (2E,6E)-farnesyl diphosphate (pH 7.5, 25°C, recombinant mutant D26A) [Chang 2003a]; 7.86 mM-1 s-1 for (2E,6E)-farnesyl diphosphate (pH 7.5, 25°C, recombinant mutant H199A) [Chang 2003a]; 37.14 mM-1 s-1 for (2E,6E)-farnesyl diphosphate (pH 7.5, 25°C, recombinant mutant E213A) [Chang 2003a]; 0.1151 mM-1 s-1 for (2E,6E)-farnesyl diphosphate (pH 7.5, 25°C, D26R mutant with 0.5 mM MgCl2) [Guo 2005]; 0.1665 mM-1 s-1 for (2E,6E)-farnesyl diphosphate (pH 7.5, 25°C, D26K mutant with 0.5 mM MgCl2) [Guo 2005]; 0.5462 mM-1 s-1 for (2E,6E)-farnesyl diphosphate (pH 7.5, 25°C, D26E mutant with 0.5 mM MgCl2) [Guo 2005]; 820 mM-1 s-1 for (2E,6E)-farnesyl diphosphate (pH 7.5, 25°C, wild type with 0.05 mM MgCl2) [Guo 2005]; 4363 mM-1 s-1 for (2E,6E)-farnesyl diphosphate (pH 7.5, 25°C, wild type with 3 mM MgCl2) [Guo 2005]; 5351 mM-1 s-1 for (2E,6E)-farnesyl diphosphate (pH 7.5, 25°C, wild type with 1 mM MgCl2) [Guo 2005]
kcat/KM in Escherichia coli: 0.0041 mM-1 s-1 for isopentenyl diphosphate (pH 7.5, 25°C, with (2E,6E)-farnesyl diphosphate) [Teng 2011]; 0.0232-0.0279 mM-1 s-1 for isopentenyl diphosphate (pH 7.5, 25°C, with (2E,6E)-8-O-(N-methyl-2-aminobenzoyl)-3,7-dimethyl-2,6-octandien-1-diphosphate) [Teng 2011]
Specific activity in Escherichia coli: 0.013 µmol/min/mg (pH 7.5, 25°C, absence of Triton) [Pan 2000a]; 2.5 µmol/min/mg (pH 7.5, 25°C, in presence of 0.1% Triton) [Pan 2000a]
Function in Escherichia coli: physiological function (UPPS is a cis- and trans-type prenyltransferase catalyzing consecutive condensation reactions of FPP with specific numbers of IPP to generate linear products with designate chain lengths, UPPS utilizes a concerted mechanism for IPP condensation, structures and mechanisms of the cis-prenyltransferase undecaprenyl diphosphate synthase, overview. Structures of different forms of UPPS with or without ligands reveal conformational changes upon substrate binding, catalysis and product release. A disordered loop in Escherichia coli UPPS, invisible in crystal structures without ligand, is essential for catalysis) [Teng 2012]; physiological function (expression of UPPS in the yeast mutant rer2DELTA, lacking undecaprenyl diphosphate synthase, complements the growth and the hypoglycosylation of carboxypeptidase Y defects. Mutant cells expressing UPPS synthesize dolichyl phosphate of chain length C55 and utilize it to form Man-P-(55)Dol in vitro and in vivo, and they synthesize N-linked glycoprotein) [Rush 2010]; physiological function (bactoprenyl diphosphate (BPP), a two-E eight-Z configuration C55 isoprenoid, serves as a critical anchor for the biosynthesis of complex glycans central to bacterial survival and pathogenesis. BPP is formed by the polymerase undecaprenyl diphosphate synthase (UppS), which catalyzes the elongation of a single farnesyl diphosphate (FPP) with eight Z-configuration isoprene units from eight isopentenyl diphosphates) [Dodbele 2014]; physiological function (undecaprenyl diphosphate synthase catalyzes the synthesis of a polyisoprenoid that is essential for both peptidoglycan and cell wall teichoic acid, WTA, synthesis. UppS might be an auxiliary factor involved in methicillin resistance of methicillin-resistant Staphylococcus aureus) [Farha 2015]; metabolism (essential enzyme in the biosynthesis of the bacterial cell wall) [Jukic 2016]; metabolism (the enzyme is responsible for the biogenesis of undecaprenyl phosphate, an indispensable glycosyl carrier lipid in bacterial cell wall biosynthesis) [Grabinska 2016]
Localisation in Escherichia coli: cytosol [Baba 1985]; endoplasmic reticulum [Rush 2010]; membrane [Rush 2010]; microsome [Rush 2010]; cell wall [Farha 2015]

References:
[Baba 1985] Baba, T.; Muth, J.; Allen, C.M. Photoaffinity labeling of undecaprenyl pyrophosphate synthetase with a farnesyl pyrophosphate analogue (1985), J. Biol. Chem., 260, 10467-10473.
[Fujisaki 1986] Fujisaki, S.; Nishino, T.; Katasuki, H. Isoprenoid synthesis in Escherichia coli. Separation and partial purification of four enzymes involved in the synthesis (1986), J. Biochem., 99, 1327-1337.
[Pan 2000a] Pan, J.J.; Chiou, S.T.; Liang, P.H. Product distribution and pre-steady-state kinetic analysis of Escherichia coli undecaprenyl pyrophosphate synthase reaction (2000), Biochemistry, 39, 10936-10942.
[Ko 2001] Ko, T.P.; Chen, Y.K.; Robinson, H.; Tsai, P.C.; Gao, Y.G.; Chen, A.P.C.; Wang, A.H.J.; Liang, P.H. Mechanism of product chain length determination and the role of a flexible loop in Escherichia coli undecaprenyl-pyrophosphate synthase catalysis (2001), J. Biol. Chem., 276, 47474-47482.
[Chen 2002a] Chen, Y.H.; Chen, A.P.C.; Chen, C.T.; Wang, A.H.J.; Liang, P.H. Probing the conformational change of Escherichia coli undecaprenyl pyrophosphate synthase during catalysis using an inhibitor and tryptophan mutants (2002), J. Biol. Chem., 277, 7369-7376.
[Pan 2000b] Pan, J.J.; Yang, L.W.; Liang, P.H. Effect of site-directed mutagenesis of the conserved aspartate and glutamate on E. coli undecaprenyl pyrophosphate synthase catalysis (2000), Biochemistry, 39, 13856-13861.
[Chen 2005] Chen, A.P.; Chang, S.Y.; Lin, Y.C.; Sun, Y.S.; Chen, C.T.; Wang, A.H.; Liang, P.H. Substrate and product specificities of cis-type undecaprenyl pyrophosphate synthase (2005), Biochem. J., 386, 169-176.
[Chang 2003a] Chang, S.Y.; Ko, T.P.; Liang, P.H.; Wang, A.H. Catalytic mechanism revealed by the crystal structure of undecaprenyl pyrophosphate synthase in complex with sulfate, magnesium, and triton (2003), J. Biol. Chem., 278, 29298-29307.
[Guo 2005] Guo, R.T.; Ko, T.P.; Chen, A.P.; Kuo, C.J.; Wang, A.H.; Liang, P.H. Crystal structures of undecaprenyl pyrophosphate synthase in complex with magnesium, isopentenyl pyrophosphate, and farnesyl thiopyrophosphate: roles of the metal ion and conserved residues in catalysis (2005), J. Biol. Chem., 280, 20762-20774.
[Chang 2003b] Chang, S.Y.; Chen, Y.K.; Wang, A.H.; Liang, P.H. Identification of the active conformation and the importance of length of the flexible loop 72-83 in regulating the conformational change of undecaprenyl pyrophosphate synthase (2003), Biochemistry, 42, 14452-14459.
[Chen 2002b] Chen, A.P.; Chen, Y.H.; Liu, H.P.; Li, Y.C.; Chen, C.T.; Liang, P.H. Synthesis and application of a fluorescent substrate analogue to study ligand interactions for undecaprenyl pyrophosphate synthase (2002), J. Am. Chem. Soc., 124, 15217-15224.
[Teng 2011] Teng, K.H.; Chen, A.P.; Kuo, C.J.; Li, Y.C.; Liu, H.G.; Chen, C.T.; Liang, P.H. Fluorescent substrate analog for monitoring chain elongation by undecaprenyl pyrophosphate synthase in real time (2011), Anal. Biochem., 417, 136-141.
[Teng 2012] Teng, K.; Liang, P. Structures, mechanisms and inhibitors of undecaprenyl diphosphate synthase: A cis-prenyltransferase for bacterial peptidoglycan biosynthesis (2012), Bioorg. Chem., 43, 51-57.
[Rush 2010] Rush, J.; Matveev, S.; Guan, Z.; Raetz, C.; Waechter, C. Expression of functional bacterial undecaprenyl pyrophosphate synthase in the yeast rer2DELTA mutant and CHO cells (2010), Glycobiology, 20, 1585-1593.
[Dodbele 2014] Dodbele, S.; Martinez, C.D.; Troutman, J.M. Species differences in alternative substrate utilization by the antibacterial target undecaprenyl pyrophosphate synthase (2014), Biochemistry, 53, 5042-5050.
[Farha 2015] Farha, M.A.; Czarny, T.L.; Myers, C.L.; Worrall, L.J.; French, S.; Conrady, D.G.; Wang, Y.; Oldfield, E.; Strynadka, N.C.; Brown, E.D. Antagonism screen for inhibitors of bacterial cell wall biogenesis uncovers an inhibitor of undecaprenyl diphosphate synthase (2015), Proc. Natl. Acad. Sci. USA, 112, 11048-11053.
[Jukic 2016] Jukic, M.; Rozman, K.; Gobec, S. Recent advances in the development of undecaprenyl pyrophosphate synthase inhibitors as potential antibacterials (2016), Curr. Med. Chem., 23, 464-482 .
[Grabinska 2016] Grabinska, K.A.; Park, E.J.; Sessa, W.C. cis-Prenyltransferase new insights into protein glycosylation, rubber synthesis, and human diseases (2016), J. Biol. Chem., 291, 18582-18590 .